Reaction catalysed:
- N-acetylserotonin + S-adenosyl-L-methionine = melatonin + S-adenosyl-L-homocysteine + H(+)
Rhea reactions: N-acetylserotonin + S-adenosyl-L-methionine = melatonin + S-adenosyl-L-homocysteine + H(+) (RHEA:15573)
Pathways recorded on its proteins:
- Aromatic compound metabolism; melatonin biosynthesis; melatonin from serotonin (13)
- Flavonoid metabolism; quercetin degradation (2)

Swiss-Prot proteins (14 in 9 organisms):
- Arabidopsis thaliana (Mouse-ear cress): ASMT (Q9T003), OMT1 (Q9FK25)
- Bos taurus (Bovine): ASMT (P10950)
- Gallus gallus (Chicken): ASMT (Q92056)
- Homo sapiens (Human): ASMT (P46597)
- Macaca mulatta (Rhesus macaque): ASMT (Q8HZJ0)
- Mus musculus (Mouse): Asmt (D3KU66)
- Mus musculus molossinus (Japanese house mouse): Asmt (D3KU67)
- Oryza sativa subsp. japonica (Rice): ASMT1 (Q6EPG8), ASMT2 (Q8VWJ6), ASMT3 (Q8VWG4), MTS1 (Q6YSY5), COMT (Q6ZD89)
- Rattus norvegicus (Rat): Asmt (B3GSH5)

This is EC 2.1.1.4, acetylserotonin O-methyltransferase.
Other names: hydroxyindole O-methyltransferase
Class: Transferases (EC 2.-.-.-) > Transferring one-carbon groups (EC 2.1.-.-) > Methyltransferases (EC 2.1.1.-)
Comments:
- Some other hydroxyindoles also act as acceptor, more slowly.
